Curated chemical-gene interactions, Comparative Toxicogenomics Database
Organism: Equus caballus

Interactions in context:
- CGB3 protein results in increased abundance of the compound (PMID 16230788)
- Troglitazone inhibits the reaction [CGB3 protein results in increased abundance of the compound] (PMID 16230788)
- [CYP3A94 protein results in increased hydroxylation of the compound] which results in increased chemical synthesis of 6 beta-hydroxytestosterone (PMID 28238727)
- [CYP3A94 protein results in increased hydroxylation of the compound] which results in increased chemical synthesis of Hydroxytestosterones (PMID 28238727)
- Ketoconazole inhibits the reaction [[CYP3A94 protein results in increased hydroxylation of the compound] which results in increased chemical synthesis of 6 beta-hydroxytestosterone] (PMID 28238727)
- Ketoconazole inhibits the reaction [[CYP3A94 protein results in increased hydroxylation of the compound] which results in increased chemical synthesis of Hydroxytestosterones] (PMID 28238727)
- CYP3A95 protein results in increased hydroxylation of the compound (PMID 24479850)
- [CYP3A95 protein results in increased hydroxylation of the compound] which results in increased chemical synthesis of 6 beta-hydroxytestosterone (PMID 28238727)
- [CYP3A95 protein results in increased hydroxylation of the compound] which results in increased chemical synthesis of Hydroxytestosterones (PMID 28238727)
- Ketoconazole inhibits the reaction [[CYP3A95 protein results in increased hydroxylation of the compound] which results in increased chemical synthesis of Hydroxytestosterones] (PMID 28238727)
- [CYP3A97 protein results in increased hydroxylation of the compound] which results in increased chemical synthesis of 6 beta-hydroxytestosterone (PMID 28238727)
- [CYP3A97 protein results in increased hydroxylation of the compound] which results in increased chemical synthesis of Hydroxytestosterones (PMID 28238727)
- Ketoconazole inhibits the reaction [[CYP3A97 protein results in increased hydroxylation of the compound] which results in increased chemical synthesis of Hydroxytestosterones] (PMID 28238727)

Compound: Testosterone (MeSH D013739)
